Proposed model for the synergistic effects by MPP+ and caspase inhibition
Caspase-8 Is an Effector in Apoptotic Death of Dopaminergic Neurons in Parkinson's Disease, But Pathway Inhibition Results in Neuronal Necrosis. Andreas Hartmann, et al. J Neurosci. 2001 Apr 1;21(7):2247-2255. PMC6762382, Fig. 8

Proposed model for the synergistic effects by MPP+ and caspase inhibition. MPP+inhibits complex I of the mitochondrial respiratory chain, whereas caspase inhibitors preserve PARP activation by blocking its cleavage. Complex I inhibition leads to a direct depletion of ATP. Overactivation of PARP, a nuclear enzyme activated by DNA strand breaks and participating in DNA repair, leads to depletion of the substrate of the enzyme, NAD+, and subsequent ATP depletion through the attempts by the cell to resynthesize NAD+. ATP depletion prevents completion of the apoptotic program because it is a necessary cofactor for caspase-9 activation. An ATP-depleted cell that is lethally metabolically impaired but unable to die by apoptosis switches to a necrotic form of cell death. Apaf-1, Apoptosis protease activating factor; DR3, death receptor-3;FLICE, Fas-associated death domain-like IL-1β converting enzyme; MACH, Mort1-associated CED3 homolog.
